sti (ZFIN:ZDB-GENE-070117-2394)
GO-CAM causal activity model. Organism: Danio rerio.

Annotated activities:
- ZDB-GENE-070117-2394 acts causally upstream of or within erythrocyte maturation [PMID 9007250]